MIBiG BGC0001497: actinonin

Organism: Streptomyces sp. (NCBI taxon 1931)
Biosynthetic class: NRPS, Type I
Locus: KY906183.1, positions 1-32297
Annotation: completeness unknown, quality questionable, entry retired (Duplicate of BGC0001442).

Compounds
- actinonin: C19H35N3O5, 385.2577 Da; SMILES CCCCC[C@H](CC(=O)NO)C(=O)N[C@@H](C(C)C)C(=O)N1CCC[C@H]1CO; bioactivity: antibacterial, antiviral, inhibitor

Assembly line
Modules named Unk have no recorded position, so they may be out of order or listed twice.
Module Unk01 on actE (NRPS type1): adenylation selecting proline
Module Unk02 on actH (NRPS type1): adenylation selecting threonine

Genes, in cluster order
- ATJ33995.1: LacI family transcription regulator. predicted role: regulatory
- ATJ33996.1: MFS transporter. predicted role: transport
- ATJ33997.1: beta-glucosidase
- actA (ATJ33998.1): dipeptidyl-peptidase. predicted role: biosynthetic, additional; domains PF00561, Peptidase_S9
- actB (ATJ33999.1): ABC transporter
- actC (ATJ34000.1): methylmalonyl-CoA epimerase
- actD (ATJ34001.1): methylmalonyl-CoA mutase
- actE (ATJ34002.1): non-ribosomal peptide synthetase. predicted role: biosynthetic; domain order Condensation_LCL - AMP-binding - PCP - TD
- actF (ATJ34003.1): crotonyl-CoA reductase. predicted role: biosynthetic, additional; domain order PKS_ER
- actG (ATJ34004.1): non-ribosomal peptide synthetase. predicted role: biosynthetic; domain order Condensation_LCL - PCP
- actH (ATJ34005.1): adenylation domain-containing protein. predicted role: biosynthetic; domain order AMP-binding
- actI (ATJ34006.1): AurF-like N-oxygenase
- actJ (ATJ34007.1): asparagine synthetase B. predicted role: biosynthetic, additional; domains Asn_synthase, GATase_7
- actK (ATJ34008.1): amidase. predicted role: biosynthetic, additional
- actL (ATJ34009.1): TetR family transcription regulator. predicted role: regulatory
- ATJ34010.1: MFS transporter. predicted role: transport
- ATJ34011.1: short-chain dehydrogenase. predicted role: biosynthetic, additional; domain order PKS_KR
- ATJ34012.1: membrane protein

References: PMID 29213087

See also: BGC0001442